SU 6656
Mus musculus, Comparative Toxicogenomics Database, MeSH C416927

Interactions in context:
- SU 6656 inhibits the reaction [bisphenol A results in increased expression of C3 protein] (PMID 38701888)
- SU 6656 inhibits the reaction [bisphenol A results in increased expression of C4B protein] (PMID 38701888)
- SU 6656 inhibits the reaction [alpha-naphthoflavone results in increased expression of CYP1A1 mRNA] (PMID 30508555)
- SU 6656 inhibits the reaction [alpha-naphthoflavone results in increased expression of DDIT3 protein] (PMID 30508555)
- [[RTKI cpd results in decreased activity of EGFR protein] co-treated with [SU 6656 results in decreased activity of SRC protein]] inhibits the reaction [Cadmium Chloride results in increased phosphorylation of and results in increased activity of STAT3 protein] (PMID 23376140)
- [SU 6656 results in decreased activity of SRC protein] inhibits the reaction [Cadmium Chloride results in increased phosphorylation of and results in increased activity of EGFR protein] (PMID 23376140)
- SU 6656 inhibits the reaction [alpha-naphthoflavone results in increased phosphorylation of MAPK1 protein] (PMID 30508555)
- [SU 6656 results in decreased activity of SRC protein] inhibits the reaction [Cadmium Chloride results in increased phosphorylation of and results in increased activity of MAPK1 protein] (PMID 23376140)
- SU 6656 inhibits the reaction [alpha-naphthoflavone results in increased phosphorylation of MAPK3 protein] (PMID 30508555)
- [SU 6656 results in decreased activity of SRC protein] inhibits the reaction [Cadmium Chloride results in increased phosphorylation of and results in increased activity of MAPK3 protein] (PMID 23376140)
- [SU 6656 results in decreased activity of SRC protein] inhibits the reaction [Cadmium Chloride results in increased expression of MT2 protein] (PMID 23376140)

Effects on cell and tissue processes:
- SU 6656 inhibits the reaction [alpha-naphthoflavone results in decreased cell growth], in Hippocampus, Neurons, Cell Line (PMID 30508555)
- SU 6656 inhibits the reaction [alpha-naphthoflavone results in increased reactive oxygen species biosynthetic process], in Hippocampus, Neurons, Cell Line (PMID 30508555)
